Regulon: PdhR regulon
Organism: Shewanella sediminis HAW-EB3
Source: RegPrecise 3
Regulator type: Transcription factor
Regulation mode: repressor
Size: 13 genes in 6 operons
Method: comparative genomics reconstruction; positions are relative to the first gene's start codon
Biological process: Pyruvate metabolism
Effector: Pyruvate
Regulator family: GntR/Others
Regulator locus tag: Ssed_0430
Regulog: PdhR - Shewanellaceae

Regulated operons:
Operon deaD
  Site: AATTGGTAATACCAATT at -141 (score 6.3)
  deaD (Ssed_4029): Cold-shock DEAD-box protein A
Operon oadG-oadA-oadB
  Site: TATTGGTATGACCAATT at -148 (score 6.1)
  oadG (Ssed_1320): Oxaloacetate decarboxylase gamma chain (EC 4.1.1.3)
  oadA (Ssed_1321): Oxaloacetate decarboxylase alpha chain (EC 4.1.1.3)
  oadB (Ssed_1322): Oxaloacetate decarboxylase beta chain (EC 4.1.1.3)
Operon aceB-aceA
  Sites: CATTTGTCTGACAAATT at -305 (score 4.7); GATTGGTCATACCATTT at -215 (score 5.6)
  aceB (Ssed_1414): Malate synthase (EC 2.3.3.9)
  aceA (Ssed_1415): Isocitrate lyase (EC 4.1.3.1)
Operon pdhR-aceE-aceF-lpdA
  Sites: TAATGGTCAGACCCCTT at -158 (score 4.5); AATTGGTAAGACCAATT at -39 (score 6.4)
  pdhR (Ssed_0430): Transcriptional repressor for pyruvate dehydrogenase complex, GntR family
  aceE (Ssed_0431): Pyruvate dehydrogenase E1 component (EC 1.2.4.1)
  aceF (Ssed_0432): Dihydrolipoamide acetyltransferase component of pyruvate dehydrogenase complex (EC 2.3.1.12)
  lpdA (Ssed_0433): Dihydrolipoamide dehydrogenase of pyruvate dehydrogenase complex (EC 1.8.1.4) @ Dihydrolipoamide dehydrogenase (EC 1.8.1.4)
Operon pflB-pflA
  Site: AATTGGTCTTACCAATT at -240 (score 6.4)
  pflB (Ssed_1708): Pyruvate formate-lyase (EC 2.3.1.54)
  pflA (Ssed_1707): Pyruvate formate-lyase activating enzyme (EC 1.97.1.4)
Operon pflX
  Site: AATTGGTCTTACCAATT at -215 (score 6.4)
  pflX (Ssed_1709): pyruvate formate lyase-related hypothetical transporter
